dolichal:NADP+ 2,3-oxidoreductase
KEGG reaction R13444

Equation:
Dolichal + NADP+ <=> ditrans,polycis-Polyprenal + NADPH + H+

Compounds:
NADPH (C00005, C21H30N7O17P3)
NADP+ (C00006, C21H29N7O17P3)
H+ (C00080, H)
ditrans,polycis-Polyprenal (C22974, C20H32O(C5H8)n)
Dolichal (C22975, C20H34O(C5H8)n)

Pathways:
N-Glycan biosynthesis (map00510)
Metabolic pathways (map01100)

Enzymes:
polyprenal reductase (EC 1.3.1.94)

Orthologs:
3-oxo-5-alpha-steroid 4-dehydrogenase 3 / polyprenol reductase (SRD5A3, K12345): human SRD5A3; budding yeast DFG10; Arabidopsis AT1G72590, AT2G16530
